Pathway: CDP-diacylglycerol biosynthesis
Organism: Actinobacillus pleuropneumoniae serotype 3 (strain JL03)

Class: Phospholipid metabolism

Sub-pathway: CDP-diacylglycerol from sn-glycerol 3-phosphate
Step 1 of 3: Glycerol-3-phosphate acyltransferase, gene plsB (APJL_1126), UniProt B0BQ47, EC 2.3.1.15
  sn-glycerol 3-phosphate + an acyl-CoA = a 1-acyl-sn-glycero-3-phosphate + CoA [RHEA:15325]
  Location: Cell inner membrane; Peripheral membrane protein; Cytoplasmic side
  Evidence for the pathway: by sequence model
